Curated chemical-gene interactions, Comparative Toxicogenomics Database
Organism: Mus musculus

Interactions in context:
- the compound binds to and results in decreased activity of NR1I3 protein (PMID 18832183)
- the compound inhibits the reaction [1,4-bis(2-(3,5-dichloropyridyloxy))benzene binds to and results in increased activity of NR1I3 protein] (PMID 18832183)

Compound: norbolethone (MeSH C103408)
